RPL31A (SGD:S000002233)
GO-CAM causal activity model. Organism: Saccharomyces cerevisiae S288C.

Annotated activities:
- RPL31A acts in cytoplasmic translation [direct assay: PMID 18782943]
- RPL31A acts in regulation of translational fidelity [mutant phenotype: PMID 18829863]
- RPL31A has structural constituent of ribosome [direct assay: PMID 18782943]
Other statements:
- RPL31A (part of cytosolic large ribosomal subunit) [direct assay: PMID 18782943]